Protein complexes predicted from mass spectrometry experiments, hu.MAP 3.0, confidence level 6 of 6 (1 is the highest)
Organism: Homo sapiens

Complex 11718.1: CHAD, LRRTM2, LIMK1, CNPY4, RXFP2
Complex 11719.1: CDC42EP1, RCN1, PTRH1, SENP1
Complex 11720.1: ORC2, SARS2, ALKBH4, ORC3, LRWD1
Complex 11721.1: CASP5, PTGES3, DDX60L, CRYBG2, NEIL3, ARHGEF10L
Complex 11722.1: CST8, FAM107A, LMO1, MN1, C1orf146, UBE3D, LMO3
Complex 11723.1: MSR1, LAMC2, IKBIP, PHF23
Complex 11724.1: RPS20, ERI1, RAPGEF4
Complex 11725.1: POMC, MARVELD2, TTL, SPMAP2
Complex 11726.1: ORC2, CARTPT, IFI27L1, ALKBH4, ORC3, LRWD1, ORC6
Complex 11727.1: CD79A, CBS, SLC25A36
Complex 11728.1: BAG2, VWA5B2
Complex 11729.1: CAPN15, STAM2, TJP3, ARHGAP29, NBEAL1, GPBP1, SLC22A15, TC2N, EHBP1, GRAMD2B, PRICKLE1, SLC30A3, MOV10L1, AGXT2, SPRY4, CSNK1G1, ANKIB1, ZNRF3, RNF6, DIP2C, MYRF, PTCH2
Complex 11730.1: CGB2, CPVL
Complex 11731.1: CREB3, PTTG1, DECR1, CREB3L3, CREB3L2, ADAMTS13, CREB3L4, PDGFC
Complex 11732.1: OVOL1, NR1I2, GFAP, KPRP, CABS1
Complex 11733.1: NKAIN1, LPAR3
Complex 11734.1: CHRNE, TMUB2, SLC22A8
Complex 11735.1: ATOX1, TLX3, HBG2
Complex 11736.1: MPLKIP, NDOR1
Complex 11737.1: MAGEB16, HECTD4, MAGEA4, P43362, UVSSA, AMOT, TCEAL8, SAXO6, FANK1, PPP1R13L, GABBR1, TSPYL4
Complex 11738.1: MANBAL, LYRM2, OXSM
Complex 11739.1: OR6B1, OR51E1, OR10A4, KIAA1549
Complex 11740.1: PREP, RGN
Complex 11741.1: CD8B, TMEM11, AGTR1
Complex 11742.1: RGCC, CARS2
Complex 11743.1: ABCD1, PHB1, AQP5, RGL4, NIPA2, CCDC127, RMDN3, PHB2, OCIAD1, INSIG2
Complex 11744.1: ZNF865, HRC, OC90, ZNF77, ZNF101
Complex 11745.1: TRIM23, SET, FAM111B, UBN2, BCAN, REPIN1, ZBTB21
Complex 11746.1: ATP5MGL, BDH2, SDR39U1, EID1
Complex 11747.1: SELENOM, ASPN, NENF
Complex 11748.1: NAPSA, PSAP, GRN, CTSO, SPACA4, SYT4
Complex 11749.1: GABPA, GABPB1, GABPB2
Complex 11750.1: FBXO24, NUDCD2
Complex 11751.1: MYOM2, NDNF, ADAMTS17, ADAMTS15, C1QTNF7
Complex 11752.1: CD80, DPH6, CT55, B3GAT1
Complex 11753.1: SLC25A52, BTNL3, RNF44
Complex 11754.1: ERI3, CREB1, ATF1, NFIL3, ARHGAP22
Complex 11755.1: MT2A, MT1E, MT1G, MT1M
Complex 11756.1: UEVLD, MORN4, MYO3A, NYAP2
Complex 11757.1: CPSF4L, P4HA2, CPSF4, P4HB, P4HA1, CSTF2, CSTF1, CPSF1, CSTF3, FIP1L1, SYMPK, CPEB1, WDR33, CSTF2T, CPSF2, CPSF3
